005_20_26 CPC_metacentric_tensed_MCF10A_chr19_PMP1 (Virtual Cell model, repository smgroves/VCell_Analysis)

cloned from '01_06_26 CPC_metacentric_relaxed_MCF10A_chr19_PMP1_CPCactive_newKcat' owned by user smgroves
cloned from '01_03_26 CPC_metacentric_relaxed_MCF10A_chr19_PMP1_CPCactive' owned by user aca9pw
cloned from '06_21_25 CPC_metacentric_relaxed_model' owned by user 234.rosee
cloned from '02_24_25 CPC_metacentric_relaxed_model' owned by user aca9pw
cloned from '10_16_23_CPC_relaxed_RefModel_128x64' owned by user smgroves
cloned from '08_21_23_CPC_relaxed_RefModel_Mps1_phos_Plk1a transactiv' owned by user aca9pw
cloned from 'sam_07_31_23_CPC_model_relaxed_IX_hdiffusion_LineGeometry_.01um' owned by user sampresman
cloned from '07_31_23_CPC_model_relaxed_IX_hdiffusion_LineGeometry_.02um_dslow' owned by user aca9pw
cloned from 'sam_07_17_23_CPC_model_relaxed_IX_hdiffusion_LineGeometry_.02um' owned by user sampresman
cloned from '06_14_23_CPC_model_relaxed_IX_kpps' owned by user aca9pw


Species
- HASPINi: initial (HASPIN_ic * ((x >= L_has_x3) && (x <= R_has_x4)))
- HASPINa: initial 0
- PLK1a: initial (PLK1_ic * PLK1a_frac)
- H3: initial ((Histone_ic * ((y < kin_y1) || (y > kin_y2))) + ((Histone_ic * Histone_densadj) * ((y >= kin_y1) && (y <= kin_y2))))
- pH3: initial 0
- pKNL1: initial 0
- BUB1a: initial BUB1_ic
- H2A: initial ((Histone_ic * Havail_arms * ((y < kin_y1) || (y > kin_y2))) + ((Histone_ic * Histone_densadj * Havail_cent) * ((y >= kin_y1) && (y <= kin_y2))))
- pH2A: initial 0
- SGO1: initial SGO1_ic
- pH2A_SGO1: initial 0
- CPCi: initial (CPC_ic * CPCi_frac)
- pH3_CPCi: initial 0
- pH2A_SGO1_CPCi: initial 0
- CPCa: initial (CPC_ic * CPCa_frac)
- pH3_CPCa: initial 0
- pH2A_SGO1_CPCa: initial 0
- PLK1i: initial (PLK1_ic * PLK1i_frac)
- TTKi: initial (TTK_ic * TTKi_frac)
- pTTKi: initial 0
- TTKa: initial (TTK_ic * TTKa_frac)
- pTTKa: initial 0
- NDC80: initial (NDC80_ic * (((x >= R_kin_x1) && (x <= R_kin_x2) && (y >= kin_y1) && (y <= kin_y2)) || ((x >= L_kin_x1) && (x <= L_kin_x2) && (y >= kin_y1) && (y <= kin_y2))))
- pNDC80: initial 0
- NDC80_TTKi: initial 0
- NDC80_pTTKi: initial 0
- pNDC80_TTKi: initial 0
- pNDC80_pTTKi: initial 0
- NDC80_TTKa: initial 0
- NDC80_pTTKa: initial 0
- pNDC80_TTKa: initial 0
- pNDC80_pTTKa: initial 0
- KNL1: initial (KNL1_ic * (((x >= R_kin_x1) && (x <= R_kin_x2) && (y >= kin_y1) && (y <= kin_y2)) || ((x >= L_kin_x1) && (x <= L_kin_x2) && (y >= kin_y1) && (y <= kin_y2))))
- SGO1_CPCi: initial 0
- SGO1_CPCa: initial 0
- H3_CPCi: initial 0
- H3_CPCa: initial 0
- I: initial ((Histone_ic * I_arms * ((y < kin_y1) || (y > kin_y2))) + ((Histone_ic * I_cent) * ((y >= kin_y1) && (y <= kin_y2))))
- H3S10rep: initial Histone_ic
- pH3S10rep: initial 0
- pKNL1_bub1a: initial 0
- BUB1a_pknl1: initial 0

Reactions
1. HASPIN_activation_PLK1a: HASPINi => HASPINa
   modifier: PLK1a
   rate = ((Vmax * HASPINi) / (Km + HASPINi))
   with Km = KmPLK1 uM, Vmax = (kcatPLK1 * PLK1a) uM.s-1
   in chr
2. HASPIN_deactivation: HASPINa => HASPINi
   rate = ((Kf * HASPINa) - (Kr * HASPINi))
   with Kf = kpp s-1, Kr = 0 s-1
   in chr
3. H3_phos_HASPINa: H3 <=> pH3
   modifier: HASPINa
   rate = ((Vmax * H3) / (Km + H3))
   with Km = KmH3 uM, Vmax = (kcat * HASPINa) uM.s-1, kcat = kcatH3 s-1, KmH3 = 2.391 uM
   in chr
4. pH3_dephos: pH3 => H3
   rate = ((Kf * pH3) - (Kr * H3))
   with Kf = kpp s-1, Kr = 0 s-1
   in chr
5. pKNL1_BUB1a_binding: pKNL1 + BUB1a => pKNL1_bub1a + BUB1a_pknl1
   rate = (((Kf * pKNL1) * BUB1a) - ((Kr * pKNL1_bub1a) * BUB1a_pknl1))
   with Kf = kbind s-1.uM-1, Kr = 0 s-1.uM-1
   in chr
6. H2A_phos_BUB1a_BUB1a:pknl1: H2A <=> pH2A
   modifiers: I, BUB1a, BUB1a_pknl1
   rate = ((Vmax * H2A) / (Km_app + H2A))
   with Km_app = (KmH2A * (1.0 + (I / KiacH2A))) uM, Vmax = (kcat * (BUB1a + BUB1a_pknl1)) uM.s-1, kcat = kcatH2A s-1
   in chr
7. pH2A_dephos: pH2A => H2A
   rate = ((Kf * pH2A) - (Kr * H2A))
   with Kf = kpp s-1, Kr = 0 s-1
   in chr
8. BUB1a:pknl1_unbinding: BUB1a_pknl1 => BUB1a
   rate = ((Kf * BUB1a_pknl1) - (Kr * BUB1a))
   with Kf = (kbind * Kd) s-1, Kr = 0 s-1, Kd = 0.2 uM
   in chr
9. pH2A_SGO1_binding: pH2A + SGO1 <=> pH2A_SGO1
   rate = (((Kf * pH2A) * SGO1) - (Kr * pH2A_SGO1))
   with Kf = kbind s-1.uM-1, Kr = (Kf * KdpH2ASgo1) s-1
   in chr
10. pH3_CPCi_binding: CPCi + pH3 <=> pH3_CPCi
   rate = (((Kf * CPCi) * pH3) - (Kr * pH3_CPCi))
   with Kf = kbind s-1.uM-1, Kr = (Kf * KdpH3) s-1
   in chr
11. pH2A:SGO1_CPCi_binding: pH2A_SGO1 + CPCi <=> pH2A_SGO1_CPCi
   rate = (((Kf * pH2A_SGO1) * CPCi) - (Kr * pH2A_SGO1_CPCi))
   with Kf = kbind s-1.uM-1, Kr = (Kf * KdSgo1) s-1
   in chr
12. CPC_cis_activation: CPCi <=> CPCa
   rate = ((Kf * CPCi) - (Kr * CPCa))
   with Kf = kcisCPC s-1, Kr = kppCPC s-1
   in chr
13. pH3:CPC_cis_activation: pH3_CPCi <=> pH3_CPCa
   rate = ((Kf * pH3_CPCi) - (Kr * pH3_CPCa))
   with Kf = kcisCPC s-1, Kr = kppCPC s-1
   in chr
14. pH2A:SGO1:CPC_cis_activation: pH2A_SGO1_CPCi <=> pH2A_SGO1_CPCa
   rate = ((Kf * pH2A_SGO1_CPCi) - (Kr * pH2A_SGO1_CPCa))
   with Kf = kcisCPC s-1, Kr = kppCPC s-1
   in chr
15. CPC_trans_activation_panCPCa: CPCi <=> CPCa
   modifiers: H3_CPCa, pH3_CPCa, SGO1_CPCa, pH2A_SGO1_CPCa
   rate = ((Vmax * CPCi) / (Km + CPCi))
   with Km = KmCPC uM, Vmax = (kcatCPC * (CPCa + H3_CPCa + pH3_CPCa + SGO1_CPCa + pH2A_SGO1_CPCa)) uM.s-1
   in chr
16. pH3:CPC_trans_activation_panCPCa: pH3_CPCi <=> pH3_CPCa
   modifiers: CPCa, H3_CPCa, SGO1_CPCa, pH2A_SGO1_CPCa
   rate = ((Vmax * pH3_CPCi) / (Km + pH3_CPCi))
   with Km = KmCPC uM, Vmax = (kcatCPC * (CPCa + H3_CPCa + pH3_CPCa + SGO1_CPCa + pH2A_SGO1_CPCa)) uM.s-1
   in chr
17. pH2A:SGO1:CPC_trans_activation_panCPCa: pH2A_SGO1_CPCi <=> pH2A_SGO1_CPCa
   modifiers: CPCa, H3_CPCa, pH3_CPCa, SGO1_CPCa
   rate = ((Vmax * pH2A_SGO1_CPCi) / (Km + pH2A_SGO1_CPCi))
   with Km = KmCPC uM, Vmax = (kcatCPC * (CPCa + H3_CPCa + pH3_CPCa + SGO1_CPCa + pH2A_SGO1_CPCa)) uM.s-1
   in chr
18. pH3_CPCa_binding: CPCa + pH3 <=> pH3_CPCa
   rate = (((Kf * CPCa) * pH3) - (Kr * pH3_CPCa))
   with Kf = kbind s-1.uM-1, Kr = (Kf * KdpH3) s-1
   in chr
19. pH2A:SGO1_CPCa_binding: pH2A_SGO1 + CPCa <=> pH2A_SGO1_CPCa
   rate = (((Kf * pH2A_SGO1) * CPCa) - (Kr * pH2A_SGO1_CPCa))
   with Kf = kbind s-1.uM-1, Kr = (Kf * KdSgo1) s-1
   in chr
20. PLK1_activation_panCPCa: PLK1i <=> PLK1a
   modifiers: CPCa, H3_CPCa, pH3_CPCa, SGO1_CPCa, pH2A_SGO1_CPCa
   rate = ((Vmax * PLK1i) / (Km + PLK1i))
   with Km = KmCPCsub uM, Vmax = (kcatCPCsub * (CPCa + H3_CPCa + pH3_CPCa + SGO1_CPCa + pH2A_SGO1_CPCa)) uM.s-1
   in chr
21. PLK1_deactivation: PLK1a => PLK1i
   rate = ((Kf * PLK1a) - (Kr * PLK1i))
   with Kf = kpp s-1, Kr = 0 s-1
   in chr
22. TTKi_phos_panCPCa: TTKi <=> pTTKi
   modifiers: CPCa, H3_CPCa, pH3_CPCa, SGO1_CPCa, pH2A_SGO1_CPCa
   rate = ((Vmax * TTKi) / (Km + TTKi))
   with Km = KmCPCsub uM, Vmax = (kcatCPCsub * (CPCa + H3_CPCa + pH3_CPCa + SGO1_CPCa + pH2A_SGO1_CPCa)) uM.s-1
   in chr
23. pTTKi_dephos: pTTKi => TTKi
   rate = ((Kf * pTTKi) - (Kr * TTKi))
   with Kf = kpp s-1, Kr = 0 s-1
   in chr
24. TTKa_phos_panCPCa: TTKa <=> pTTKa
   modifiers: CPCa, H3_CPCa, pH3_CPCa, SGO1_CPCa, pH2A_SGO1_CPCa
   rate = ((Vmax * TTKa) / (Km + TTKa))
   with Km = KmCPCsub uM, Vmax = (kcatCPCsub * (CPCa + H3_CPCa + pH3_CPCa + SGO1_CPCa + pH2A_SGO1_CPCa)) uM.s-1
   in chr
25. pTTKa_dephos: pTTKa => TTKa
   rate = ((Kf * pTTKa) - (Kr * TTKa))
   with Kf = kpp s-1, Kr = 0 s-1
   in chr
26. NDC80_phos_panCPCa: NDC80 <=> pNDC80
   modifiers: CPCa, H3_CPCa, pH3_CPCa, SGO1_CPCa, pH2A_SGO1_CPCa
   rate = ((Vmax * NDC80) / (Km + NDC80))
   with Km = KmCPCsub uM, Vmax = (kcatCPCsub * (CPCa + H3_CPCa + pH3_CPCa + SGO1_CPCa + pH2A_SGO1_CPCa)) uM.s-1
   in chr
27. pNDC80_dephos: pNDC80 => NDC80
   rate = ((Kf * pNDC80) - (Kr * NDC80))
   with Kf = kppKT s-1, Kr = 0 s-1
   in chr
28. NDC80_TTKi_binding: NDC80 + TTKi <=> NDC80_TTKi
   rate = (((Kf * NDC80) * TTKi) - (Kr * NDC80_TTKi))
   with Kf = kbind s-1.uM-1, Kr = (Kf * KdNDC80TTK_MT) s-1
   in chr
29. NDC80_pTTKi_binding: NDC80 + pTTKi <=> NDC80_pTTKi
   rate = (((Kf * NDC80) * pTTKi) - (Kr * NDC80_pTTKi))
   with Kf = kbind s-1.uM-1, Kr = (Kf * KdNDC80pTTK_MT) s-1
   in chr
30. pNDC80_TTKi_binding: pNDC80 + TTKi <=> pNDC80_TTKi
   rate = (((Kf * pNDC80) * TTKi) - (Kr * pNDC80_TTKi))
   with Kf = kbind s-1.uM-1, Kr = (Kf * KdNDC80TTK_MT * phiNdc80) s-1
   in chr
31. pNDC80_pTTKi_binding: pNDC80 + pTTKi <=> pNDC80_pTTKi
   rate = (((Kf * pNDC80) * pTTKi) - (Kr * pNDC80_pTTKi))
   with Kf = kbind s-1.uM-1, Kr = (Kf * KdNDC80pTTK_MT * phiNdc80) s-1
   in chr
32. NDC80_TTKa_binding: NDC80 + TTKa <=> NDC80_TTKa
   rate = (((Kf * NDC80) * TTKa) - (Kr * NDC80_TTKa))
   with Kf = kbind s-1.uM-1, Kr = (Kf * KdNDC80TTK_MT) s-1
   in chr
33. NDC80_pTTKa_binding: NDC80 + pTTKa <=> NDC80_pTTKa
   rate = (((Kf * NDC80) * pTTKa) - (Kr * NDC80_pTTKa))
   with Kf = kbind s-1.uM-1, Kr = (Kf * KdNDC80pTTK_MT) s-1
   in chr
34. pNDC80_TTKa_binding: pNDC80 + TTKa <=> pNDC80_TTKa
   rate = (((Kf * pNDC80) * TTKa) - (Kr * pNDC80_TTKa))
   with Kf = kbind s-1.uM-1, Kr = (Kf * KdNDC80TTK_MT * phiNdc80) s-1
   in chr
35. pNDC80_pTTKa_binding: pNDC80 + pTTKa <=> pNDC80_pTTKa
   rate = (((Kf * pNDC80) * pTTKa) - (Kr * pNDC80_pTTKa))
   with Kf = kbind s-1.uM-1, Kr = (Kf * KdNDC80pTTK_MT * phiNdc80) s-1
   in chr
36. NDC80:TTK_cis_activation: NDC80_TTKi <=> NDC80_TTKa
   rate = ((Kf * NDC80_TTKi) - (Kr * NDC80_TTKa))
   with Kf = kcisTTK s-1, Kr = kppKT s-1
   in chr
37. pNDC80:TTK_cis_activation: pNDC80_TTKi <=> pNDC80_TTKa
   rate = ((Kf * pNDC80_TTKi) - (Kr * pNDC80_TTKa))
   with Kf = kcisTTK s-1, Kr = kppKT s-1
   in chr
38. NDC80:pTTK_cis_activation: pNDC80_pTTKi <=> pNDC80_pTTKa
   rate = ((Kf * pNDC80_pTTKi) - (Kr * pNDC80_pTTKa))
   with Kf = kcisTTK s-1, Kr = kppKT s-1
   in chr
39. pNDC80:pTTK_cis_activation: pNDC80_pTTKi <=> pNDC80_pTTKa
   rate = ((Kf * pNDC80_pTTKi) - (Kr * pNDC80_pTTKa))
   with Kf = kcisTTK s-1, Kr = kppKT s-1
   in chr
40. NDC80:TTK_trans_activation: NDC80_TTKi <=> NDC80_TTKa
   modifiers: TTKa, pTTKa, NDC80_pTTKa, pNDC80_TTKa, pNDC80_pTTKa
   rate = ((Vmax * NDC80_TTKi) / (Km + NDC80_TTKi))
   with Km = KmTTK uM, Vmax = (kcatTTK * (TTKa + pTTKa + NDC80_TTKa + NDC80_pTTKa + pNDC80_TTKa + pNDC80_pTTKa)) uM.s-1
   in chr
41. pNDC80:TTK_trans_activation: pNDC80_TTKi <=> pNDC80_TTKa
   modifiers: TTKa, pTTKa, NDC80_TTKa, NDC80_pTTKa, pNDC80_pTTKa
   rate = ((Vmax * pNDC80_TTKi) / (Km + pNDC80_TTKi))
   with Km = KmTTK uM, Vmax = (kcatTTK * (TTKa + pTTKa + NDC80_TTKa + NDC80_pTTKa + pNDC80_TTKa + pNDC80_pTTKa)) uM.s-1
   in chr
42. NDC80:pTTK_trans_activation: NDC80_pTTKi <=> NDC80_pTTKa
   modifiers: TTKa, pTTKa, NDC80_TTKa, pNDC80_TTKa, pNDC80_pTTKa
   rate = ((Vmax * NDC80_pTTKi) / (Km + NDC80_pTTKi))
   with Km = KmTTK uM, Vmax = (kcatTTK * (TTKa + pTTKa + NDC80_TTKa + NDC80_pTTKa + pNDC80_TTKa + pNDC80_pTTKa)) uM.s-1
   in chr
43. pNDC80:pTTK_trans_activation: pNDC80_pTTKi <=> pNDC80_pTTKa
   modifiers: TTKa, pTTKa, NDC80_TTKa, NDC80_pTTKa, pNDC80_TTKa
   rate = ((Vmax * pNDC80_pTTKi) / (Km + pNDC80_pTTKi))
   with Km = KmTTK uM, Vmax = (kcatTTK * (TTKa + pTTKa + NDC80_TTKa + NDC80_pTTKa + pNDC80_TTKa + pNDC80_pTTKa)) uM.s-1
   in chr
44. KNL1_phos_panTTK: KNL1 <=> pKNL1
   modifiers: TTKa, pTTKa, NDC80_TTKa, NDC80_pTTKa, pNDC80_TTKa, pNDC80_pTTKa
   rate = ((Vmax * KNL1) / (Km + KNL1))
   with Km = kmTTKsub uM, Vmax = (kcatTTKsub * (TTKa + pTTKa + NDC80_TTKa + NDC80_pTTKa + pNDC80_TTKa + pNDC80_pTTKa)) uM.s-1
   in chr
45. pKNL1_dephos: pKNL1 => KNL1
   rate = ((Kf * pKNL1) - (Kr * KNL1))
   with Kf = kppKT s-1, Kr = 0 s-1
   in chr
46. TTK_cis_activation: TTKi <=> TTKa
   rate = ((Kf * TTKi) - (Kr * TTKa))
   with Kf = kcisTTK s-1, Kr = kpp s-1
   in chr
47. pTTK_cis_activation: pTTKi <=> pTTKa
   rate = ((Kf * pTTKi) - (Kr * pTTKa))
   with Kf = kcisTTK s-1, Kr = kpp s-1
   in chr
48. TTKi_phos_PLK1a: TTKi <=> pTTKi
   modifier: PLK1a
   rate = ((Vmax * TTKi) / (Km + TTKi))
   with Km = KmPLK1 uM, Vmax = (kcatPLK1 * PLK1a) uM.s-1
   in chr
49. TTKa_phos_PLK1a: TTKa <=> pTTKa
   modifier: PLK1a
   rate = ((Vmax * TTKa) / (Km + TTKa))
   with Km = KmPLK1 uM, Vmax = (kcatPLK1 * PLK1a) uM.s-1
   in chr
50. TTK_trans_activation: TTKi <=> TTKa
   modifiers: pTTKa, NDC80_TTKa, NDC80_pTTKa, pNDC80_TTKa, pNDC80_pTTKa
   rate = ((Vmax * TTKi) / (Km + TTKi))
   with Km = KmTTK uM, Vmax = (kcatTTK * (TTKa + pTTKa + NDC80_TTKa + NDC80_pTTKa + pNDC80_TTKa + pNDC80_pTTKa)) uM.s-1
   in chr
51. pTTK_trans_activation: pTTKi <=> pTTKa
   modifiers: TTKa, NDC80_TTKa, NDC80_pTTKa, pNDC80_TTKa, pNDC80_pTTKa
   rate = ((Vmax * pTTKi) / (Km + pTTKi))
   with Km = KmTTK uM, Vmax = (kcatTTK * (TTKa + pTTKa + NDC80_TTKa + NDC80_pTTKa + pNDC80_TTKa + pNDC80_pTTKa)) uM.s-1
   in chr
52. KNL1_phos_PLK1a: KNL1 <=> pKNL1
   modifier: PLK1a
   rate = ((Vmax * KNL1) / (Km + KNL1))
   with Km = KmPLK1 uM, Vmax = (kcatPLK1 * PLK1a) uM.s-1
   in chr
53. HASPIN_activation_panCPCa: HASPINi <=> HASPINa
   modifiers: CPCa, H3_CPCa, pH3_CPCa, SGO1_CPCa, pH2A_SGO1_CPCa
   rate = ((Vmax * HASPINi) / (Km + HASPINi))
   with Km = KmCPCsub uM, Vmax = (kcatCPCsub * (CPCa + H3_CPCa + pH3_CPCa + SGO1_CPCa + pH2A_SGO1_CPCa)) uM.s-1
   in chr
54. SGO1_CPCi_binding: SGO1 + CPCi <=> SGO1_CPCi
   rate = (((Kf * SGO1) * CPCi) - (Kr * SGO1_CPCi))
   with Kf = kbind s-1.uM-1, Kr = (Kf * KdSgo1) s-1
   in chr
55. SGO1:CPCi_pH2A_binding: SGO1_CPCi + pH2A <=> pH2A_SGO1_CPCi
   rate = (((Kf * SGO1_CPCi) * pH2A) - (Kr * pH2A_SGO1_CPCi))
   with Kf = kbind s-1.uM-1, Kr = (Kf * KdpH2ASgo1) s-1
   in chr
56. SGO1_CPCa_binding: SGO1 + CPCa <=> SGO1_CPCa
   rate = (((Kf * SGO1) * CPCa) - (Kr * SGO1_CPCa))
   with Kf = kbind s-1.uM-1, Kr = (Kf * KdSgo1) s-1
   in chr
57. SGO1:CPCa_pH2A_binding: SGO1_CPCa + pH2A <=> pH2A_SGO1_CPCa
   rate = (((Kf * SGO1_CPCa) * pH2A) - (Kr * pH2A_SGO1_CPCa))
   with Kf = kbind s-1.uM-1, Kr = (Kf * KdpH2ASgo1) s-1
   in chr
58. SGO1:CPC_cis_activation: SGO1_CPCi <=> SGO1_CPCa
   rate = ((Kf * SGO1_CPCi) - (Kr * SGO1_CPCa))
   with Kf = kcisCPC s-1, Kr = kppCPC s-1
   in chr
59. SGO1:CPC_trans_activation_panCPCa: SGO1_CPCi <=> SGO1_CPCa
   modifiers: CPCa, H3_CPCa, pH3_CPCa, pH2A_SGO1_CPCa
   rate = ((Vmax * SGO1_CPCi) / (Km + SGO1_CPCi))
   with Km = KmCPC uM, Vmax = (kcatCPC * (CPCa + H3_CPCa + pH3_CPCa + SGO1_CPCa + pH2A_SGO1_CPCa)) uM.s-1
   in chr
60. H3_CPCi_binding: H3 + CPCi <=> H3_CPCi
   rate = (((Kf * H3) * CPCi) - (Kr * H3_CPCi))
   with Kf = kbind s-1.uM-1, Kr = (Kf * KdH3) s-1
   in chr
61. H3:CPC_cis_activation: H3_CPCi <=> H3_CPCa
   rate = ((Kf * H3_CPCi) - (Kr * H3_CPCa))
   with Kf = kcisCPC s-1, Kr = kppCPC s-1
   in chr
62. H3:CPC_trans_activation_panCPCa: H3_CPCi <=> H3_CPCa
   modifiers: CPCa, pH3_CPCa, SGO1_CPCa, pH2A_SGO1_CPCa
   rate = ((Vmax * H3_CPCi) / (Km + H3_CPCi))
   with Km = KmCPC uM, Vmax = (kcatCPC * (CPCa + H3_CPCa + pH3_CPCa + SGO1_CPCa + pH2A_SGO1_CPCa)) uM.s-1
   in chr
63. H3_CPCa_binding: H3 + CPCa <=> H3_CPCa
   rate = (((Kf * H3) * CPCa) - (Kr * H3_CPCa))
   with Kf = kbind s-1.uM-1, Kr = (Kf * KdH3) s-1
   in chr
64. NDC80:TTKi_phos_panCPCa: NDC80_TTKi <=> pNDC80_TTKi
   modifiers: CPCa, H3_CPCa, pH3_CPCa, SGO1_CPCa, pH2A_SGO1_CPCa
   rate = ((Vmax * NDC80_TTKi) / (Km + NDC80_TTKi))
   with Km = KmCPCsub uM, Vmax = (kcatCPCsub * (CPCa + H3_CPCa + pH3_CPCa + SGO1_CPCa + pH2A_SGO1_CPCa)) uM.s-1
   in chr
65. NDC80:pTTKi_phos_panCPCa: NDC80_pTTKi <=> pNDC80_pTTKi
   modifiers: CPCa, H3_CPCa, pH3_CPCa, SGO1_CPCa, pH2A_SGO1_CPCa
   rate = ((Vmax * NDC80_pTTKi) / (Km + NDC80_pTTKi))
   with Km = KmCPCsub uM, Vmax = (kcatCPCsub * (CPCa + H3_CPCa + pH3_CPCa + SGO1_CPCa + pH2A_SGO1_CPCa)) uM.s-1
   in chr
66. NDC80:pTTKa_phos_panCPCa: NDC80_pTTKa <=> pNDC80_pTTKa
   modifiers: CPCa, H3_CPCa, pH3_CPCa, SGO1_CPCa, pH2A_SGO1_CPCa
   rate = ((Vmax * NDC80_pTTKa) / (Km + NDC80_pTTKa))
   with Km = KmCPCsub uM, Vmax = (kcatCPCsub * (CPCa + H3_CPCa + pH3_CPCa + SGO1_CPCa + pH2A_SGO1_CPCa)) uM.s-1
   in chr
67. pNDC80:TTKi_dephos: pNDC80_TTKi => NDC80_TTKi
   rate = ((Kf * pNDC80_TTKi) - (Kr * NDC80_TTKi))
   with Kf = kppKT s-1, Kr = 0 s-1
   in chr
68. NDC80:TTKi_phosalt_panCPCa: NDC80_TTKi <=> NDC80_pTTKi
   modifiers: CPCa, H3_CPCa, pH3_CPCa, SGO1_CPCa, pH2A_SGO1_CPCa
   rate = ((Vmax * NDC80_TTKi) / (Km + NDC80_TTKi))
   with Km = KmCPCsub uM, Vmax = (kcatCPCsub * (CPCa + H3_CPCa + pH3_CPCa + SGO1_CPCa + pH2A_SGO1_CPCa)) uM.s-1
   in chr
69. NDC80:pTTKi_dephos: NDC80_pTTKi => NDC80_TTKi
   rate = ((Kf * NDC80_pTTKi) - (Kr * NDC80_TTKi))
   with Kf = kppKT s-1, Kr = 0 s-1
   in chr
70. NDC80:TTKi_phos_PLK1a: NDC80_TTKi <=> NDC80_pTTKi
   modifier: PLK1a
   rate = ((Vmax * NDC80_TTKi) / (Km + NDC80_TTKi))
   with Km = KmPLK1 uM, Vmax = (kcatPLK1 * PLK1a) uM.s-1
   in chr
71. pNDC80:pTTKi_dephos: pNDC80_pTTKi => NDC80_pTTKi
   rate = ((Kf * pNDC80_pTTKi) - (Kr * NDC80_pTTKi))
   with Kf = kppKT s-1, Kr = 0 s-1
   in chr
72. pNDC80:pTTKi_dephosalt: pNDC80_pTTKi => pNDC80_TTKi
   rate = ((Kf * pNDC80_pTTKi) - (Kr * pNDC80_TTKi))
   with Kf = kppKT s-1, Kr = 0 s-1
   in chr
73. pNDC80:TTKa_dephos: pNDC80_TTKa => NDC80_TTKa
   rate = ((Kf * pNDC80_TTKa) - (Kr * NDC80_TTKa))
   with Kf = kppKT s-1, Kr = 0 s-1
   in chr
74. NDC80:TTKa_phosalt_panCPCa: NDC80_TTKa <=> NDC80_pTTKa
   modifiers: CPCa, H3_CPCa, pH3_CPCa, SGO1_CPCa, pH2A_SGO1_CPCa
   rate = ((Vmax * NDC80_TTKa) / (Km + NDC80_TTKa))
   with Km = KmCPCsub uM, Vmax = (kcatCPCsub * (CPCa + H3_CPCa + pH3_CPCa + SGO1_CPCa + pH2A_SGO1_CPCa)) uM.s-1
   in chr
75. NDC80:pTTKa_dephos: NDC80_pTTKa => NDC80_TTKa
   rate = ((Kf * NDC80_pTTKa) - (Kr * NDC80_TTKa))
   with Kf = kppKT s-1, Kr = 0 s-1
   in chr
76. NDC80:TTKa_phos_PLK1a: NDC80_TTKa <=> NDC80_pTTKa
   modifier: PLK1a
   rate = ((Vmax * NDC80_TTKa) / (Km + NDC80_TTKa))
   with Km = KmPLK1 uM, Vmax = (kcatPLK1 * PLK1a) uM.s-1
   in chr
77. pNDC80:pTTKa_dephos: pNDC80_pTTKa => NDC80_pTTKa
   rate = ((Kf * pNDC80_pTTKa) - (Kr * NDC80_pTTKa))
   with Kf = kppKT s-1, Kr = 0 s-1
   in chr
78. pNDC80:pTTKa_dephosalt: pNDC80_pTTKa => pNDC80_TTKa
   rate = ((Kf * pNDC80_pTTKa) - (Kr * pNDC80_TTKa))
   with Kf = kppKT s-1, Kr = 0 s-1
   in chr
79. pNDC80:TTKa_phos_panCPCa: pNDC80_TTKa <=> pNDC80_pTTKa
   modifiers: CPCa, H3_CPCa, pH3_CPCa, SGO1_CPCa, pH2A_SGO1_CPCa
   rate = ((Vmax * pNDC80_TTKa) / (Km + pNDC80_TTKa))
   with Km = KmCPCsub uM, Vmax = (kcatCPCsub * (CPCa + H3_CPCa + pH3_CPCa + SGO1_CPCa + pH2A_SGO1_CPCa)) uM.s-1
   in chr
80. pNDC80:TTKa_phos_PLK1a: pNDC80_TTKa <=> pNDC80_pTTKa
   modifier: PLK1a
   rate = ((Vmax * pNDC80_TTKa) / (Km + pNDC80_TTKa))
   with Km = KmPLK1 uM, Vmax = (kcatPLK1 * PLK1a) uM.s-1
   in chr
81. pNDC80:TTKi_phos_panCPCa: pNDC80_TTKi <=> pNDC80_pTTKi
   modifiers: CPCa, H3_CPCa, pH3_CPCa, SGO1_CPCa, pH2A_SGO1_CPCa
   rate = ((Vmax * pNDC80_TTKi) / (Km + pNDC80_TTKi))
   with Km = KmCPCsub uM, Vmax = (kcatCPCsub * (CPCa + H3_CPCa + pH3_CPCa + SGO1_CPCa + pH2A_SGO1_CPCa)) uM.s-1
   in chr
82. pNDC80:TTKi_phos_PLK1a: pNDC80_TTKi <=> pNDC80_pTTKi
   modifier: PLK1a
   rate = ((Vmax * pNDC80_TTKi) / (Km + pNDC80_TTKi))
   with Km = KmPLK1 uM, Vmax = (kcatPLK1 * PLK1a) uM.s-1
   in chr
83. NDC80:TTKa_phos_panCPCa: NDC80_TTKa => pNDC80_TTKa
   modifiers: CPCa, H3_CPCa, pH3_CPCa, SGO1_CPCa, pH2A_SGO1_CPCa
   rate = ((Vmax * NDC80_TTKa) / (Km + NDC80_TTKa))
   with Km = KmCPCsub uM, Vmax = (kcatCPCsub * (CPCa + H3_CPCa + pH3_CPCa + SGO1_CPCa + pH2A_SGO1_CPCa)) uM.s-1
   in chr
84. H3S10rep_phos_panCPCa: H3S10rep <=> pH3S10rep
   modifiers: CPCa, H3_CPCa, pH3_CPCa, SGO1_CPCa, pH2A_SGO1_CPCa
   rate = ((Vmax * H3S10rep) / (Km + H3S10rep))
   with Km = KmCPCsub uM, Vmax = (kcatCPCsub * (CPCa + H3_CPCa + pH3_CPCa + SGO1_CPCa + pH2A_SGO1_CPCa)) uM.s-1
   in chr
85. pH3S10rep_dephos: pH3S10rep => H3S10rep
   rate = ((Kf * pH3S10rep) - (Kr * H3S10rep))
   with Kf = kpp s-1, Kr = 0 s-1
   in chr
86. pKNL1:bub1a_unbinding: pKNL1_bub1a => pKNL1
   rate = ((Kf * pKNL1_bub1a) - (Kr * pKNL1))
   with Kf = (kbind * Kd) s-1, Kr = 0 s-1, Kd = 0.2 uM
   in chr

Parameters
kpp = 0.01 s-1; HASPIN_ic = (((HASPIN_copiespc * chrN_scaling) / avogadrosnumber) * (mol2umol / (has_vol * cum2liter))) uM; Dimmob = 0 um2.s-1; Dcyt = 1.39 um2.s-1; PLK1_ic = (((PLK1_copiespc * chrN_scaling) / avogadrosnumber) * (mol2umol / (cyt_vol * cum2liter))) uM; PLK1a_frac = 0.1; kcatCPC = 0.013 s-1; KmCPC = 97 uM; kin_y1 = ((chrH * 0.5) - (kinH * 0.5)) um; chrH = 3.4 um; chrW = 1.3 um; kinH = 0.3 um
kinW = 0.075 um; Histone_ic = (max_nucleosome * 2.0 * nucleosome_acces * condensation_state) uM; kin_y2 = ((chrH * 0.5) + (kinH * 0.5)) um; L_kin_x2 = (x_mid - (KK_disSim / 2.0)) um; x_mid = (chrW / 2.0) um; KK_disRef = 0.575 um; R_kin_x1 = (x_mid + (KK_disSim / 2.0)) um; L_kin_x1 = edge um; R_kin_x2 = (x_mid + (KK_disSim / 2.0) + kinW) um; Histone_densadj = (KK_disRef / KK_disSim); Dslow_histones = (Da * alpha * ((t + t_step) ^ (alpha - 1.0))) um2.s-1; hasW = 0.1 um
hasH = chrH um; KK_disSim = 1.15 um; kbind = 0.2 uM-1.s-1; kppKT = 0.01 s-1; KNL1_ic = ((KNL1_copiespc / avogadrosnumber) * (mol2umol / (chr_number * kin_vol * cum2liter))) uM; SGO1_ic = (((SGO1_copiespc * chrN_scaling) / avogadrosnumber) * (mol2umol / (cyt_vol * cum2liter))) uM; KdpH3 = 0.09 uM; CPC_ic = (((CPC_copiespc * chrN_scaling) / avogadrosnumber) * (mol2umol / (cyt_vol * cum2liter))) uM; kcisCPC = 1.1e-07 s-1; PLK1i_frac = (1.0 - PLK1a_frac); TTK_ic = (((TTK_copiespc * chrN_scaling) / avogadrosnumber) * (mol2umol / (cyt_vol * cum2liter))) uM; NDC80_ic = ((NDC80_copiespc / avogadrosnumber) * (mol2umol / (chr_number * kin_vol * cum2liter))) uM
KdNDC80TTK_MT = 1261.5 uM; phiNdc80 = 0.1; KdNDC80pTTK_MT = 30.5 uM; kcisTTK = 5e-05 s-1; kcatTTK = 1.5833 s-1; KmTTK = 54 uM; TTKa_frac = 0.1; TTKi_frac = (1.0 - TTKa_frac); KdSgo1 = 0.0528 uM; chr_number = 46; vcell_depth = 1 um; kcatPLK1 = 12 s-1
KmPLK1 = 79 uM; BUB1_ic = (((BUB1_copiespc * chrN_scaling) / avogadrosnumber) * (mol2umol / (cyt_vol * cum2liter))) uM; KdpH2ASgo1 = 0.1 uM; KdH3 = 0.38 uM; t_step = 10 s; alpha = 0.5; Da = 0.001 um2; KiacH2A = (((KmH2A * kbind) - kcatH2A) / kbind) uM; kcatH2A = 1.71 s-1; I_arms = 0.5; I_cent = 0; Havail_arms = (1.0 - I_arms)
Havail_cent = (1.0 - I_cent); chr_vol = (3.1416 * ((chrW / 4.0) ^ 2.0) * chrH) um3; voxelL = 0.5 um; avogadrosnumber = 6.02214e+23 mol-1; mol2umol = 1e+06; cum2liter = 1e-15; CPC_copiespc = 399013; NDC80_copiespc = 292919; kinL = voxelL um; kin_vol = (kinH * (kinW * 2.0) * kinL) um3; KNL1_copiespc = 146459; BUB1_copiespc = 325994
SGO1_copiespc = 476121; TTK_copiespc = 149153; HASPIN_copiespc = 105676; hasL = voxelL um; has_vol = (hasH * hasW * hasL) um3; PLK1_copiespc = 1.30507e+06; max_nucleosome = 400 uM; nucleosome_acces = 0.15; L_has_x3 = (x_mid - (hasW / 2.0)) um; R_has_x4 = (x_mid + (hasW / 2.0)) um; kcatH3 = 0.467 s-1; condensation_state = 1
chrN_scaling = 0.00966955; cyt_vol = ((chrW * voxelL * chrH) - chr_vol) um3; CPCi_frac = (1.0 - CPCa_frac); kcatCPCsub = 0.7 s-1; KmCPCsub = 22 uM; kppCPC = 0.00063 s-1; kcatTTKsub = 0.0342 s-1; kmTTKsub = 19.2 uM; CPCa_frac = 0.6; BUB1a_pkln1 = 0 uM; Dslow_kt = (Da_kt * alpha_kt * ((t + t_step) ^ (alpha_kt - 1.0))) um2.s-1; alpha_kt = 0.5
Da_kt = 0.001 um2; KmH2A = 10.4 uM; edge = 0 um